Phenylketonuria

Organism: Homo sapiens
Source: Reactome R-HSA-2160456

Phenylalanine hydroxylase (PAH) normally catalyzes the conversion of phenylalanine to tyrosine. In the absence of functional PAH, phenylalanine accumulates to high levels in the blood and is converted to phenylpyruvate and phenyllactate (Clemens et al. 1990; Langenbeck et al. 1992; Mitchell et al. 2011). The extent of these conversions is modulated by genetic factors distinct from PAH, as siblings with the identical PAH defect can produce different amounts of them (Treacy et al. 1996).
Both L-amino acid oxidase (Boulland et al. 2004) and Kynurenine--oxoglutarate transaminase 3 (Han et al. 2004) can catalyze the conversion of phenylalanine to phenylpyruvate and lactate dehydrogenase can catalyze the conversion of the latter molecule to phenyllactate (Meister 1950), in reactions not annotated here.
Evidence (PubMed): 21555948, 8892014, 15421980, 17356132, 15606768, 1583868, 2116554

Parent pathway: Diseases of metabolism

Steps:

1. Defective PAH does not hydroxylate L-Phe to L-Tyr
Failed reaction: it does not take place, and no products form. Normal inputs: O2 + BH4 + L-Phe
Compartment: cytosol
Defective catalyst: PAH S40L:Fe2+ tetramer, lacking its normal phenylalanine 4-monooxygenase activity (EC 1.14.16.1)
Cytosolic phenylalanine hydroxylase (PAH) catalyzes the reaction of phenylalanine, molecular oxygen and tetrahydrobiopterin (BH4) to form tyrosine, water, and 4 alpha-hydroxytetrahydrobiopterin (4aOH-BH4) (Fusetti et al. 1998; Andersen et al. 2002). Defects in PAH lead to phenylalanine accumulation and the formation of abnormally high levels of phenylpyruvate, and phenyllactate (Guldberg et al. 1996) in reactions not annotated here.
Where:
  BH4 = sapropterin
  L-Phe = L-phenylalanine zwitterion
  PAH S40L:Fe2+ tetramer = complex of 4 PAH S40L, 4 Fe2+
Evidence (PubMed): 21555948, 8889590

Participating genes (1): PAH